Pathway figure: Summary scheme for potential drugs to target the Wnt-AMPK-mTOR pathway during epileptogenesis
Paper: A Warburg-like metabolic program coordinates Wnt, AMPK, and mTOR signaling pathways in epileptogenesis. Roaya S. Alqurashi, et al. PLoS One. 2021;16(8):e0252282. PMC8345866, F8
Text mining of the figure suggests these Homo sapiens genes: HBP1, SFRP1, FOXG1, WNT8B, CTNNB1, PDK4, MTOR, PORCN
Text mining of the figure suggests these Mus musculus genes: Hbp1, Sfrp1, Foxg1, Wnt8b, Ctnnb1, Pdk4, Mtor, Porcn

Caption: Our epileptogenic mechanism model shows three target points for potential anti-epileptogenic drugs. First, a Wnt inhibitor may target the upstream of this pathway, but current treatments do not cross the BBB. Secondly, altered metabolism can be targeted by ketogenic diets and Stiripentol. Thirdly, mTOR activation can be targeted with mTOR inhibitors (e.g., Sirolimus and rapamycin). Collectively, the ideal therapy is a combination and nontoxic therapy aimed at multiple targets to alter remodeling and neuronal differentiation during the epileptogenic period to forestall the progression of chronic seizures.
